Pathway figure: Schematic proposal for the mechanism responsible for syringaresinol-induced vasorelaxation
Paper: Syringaresinol causes vasorelaxation by elevating nitric oxide production through the phosphorylation and dimerization of endothelial nitric oxide synthase. Byung-Hee Chung, et al. Exp Mol Med. 2012 Mar 31;44(3):191-201. PMC3317483, F7

Caption: Schematic proposal for the mechanism responsible for syringaresinol-induced vasorelaxation. Syringaresinol activates both PLC and PI3K, which induce intracellular Ca2+ mobilization and Akt, respectively. Increased intracellular Ca2+ level promotes eNOS dimerization and CaMKKβ/AMPK responsible for eNOS phosphorylation. In addition, the PI3K/Akt pathway promotes eNOS phosphorylation. These biochemical events result in an increase in eNOS-dependent NO synthesis and subsequent activation of sGC in smooth muscle cells to synthesize cGMP from GTP, leading to vascular relaxation.
